# ZNF445 (zinc finger protein 445)

Organism: Homo sapiens
Source: CollecTRI2
Regulator class: DNA-binding transcription factor
Content: signed links from curated resources and from text mining of abstracts (ExTRI2); counts in brackets are statements of an increase or a decrease

Activated targets (1):
- MAP2K7 (mitogen-activated protein kinase kinase 7): ExTRI2; PMID 16368201

Targets with no sign in the literature, given a positive sign by the database's default rules (2):
- MEG3 (maternally expressed 3): ExTRI2; PMID 34039421
- DLK1 (delta like non-canonical Notch ligand 1): ExTRI2; PMID 34039421
